Organism: Homo sapiens

Regulation collected from pathway and interaction resources:
1. SP1 (Transcription factor Sp1) induces transcription of [this gene product] [ExTRI, NTNU.Curated; PMID 20540995]
2. SP3 (Transcription factor Sp3) induces transcription of [this gene product] [ExTRI, NTNU.Curated; PMID 20540995]
3. ZBTB14 (Zinc finger and BTB domain-containing protein 14) induces transcription of [this gene product] [ExTRI, NTNU.Curated; PMID 20540995]
4. Binding partners, no direction known: CCDC91 [HPRD, SPIKE; PMID 16189514, 17145710]; DYNLT3 [HPRD, SPIKE; PMID 16189514, 17145710]; HMG20A [HPRD, InnateDB, SPIKE; PMID 16189514, 17145710]; RAI1 [HPRD, SPIKE; PMID 16189514, 17145710]; SLC9A1 [HINT, HPRD, InnateDB, IntAct, Lit-BM-17; PMID 11696366, 12809501, 30287853, 31912575]

Intercellular roles and location: intracellular, plasma membrane

Target: TESC
Identifier: Q96BS2
Protein name: Calcineurin B homologous protein 3